lipid A-core biosynthesis (E. coli K-12)

Organisms with evidence: Escherichia coli K-12 substr. MG1655
Source: MetaCyc

Identifier: LIPA-CORESYN-PWY
Pathway class: Lipid A-core Biosynthesis
Part of: superpathway of Kdo2-lipid A biosynthesis
Linked pathways: UDP-α-D-galactose -> UDP-alpha-D-galactose biosynthesis; UDP-α-D-glucose -> UDP-alpha-D-glucose biosynthesis; ADP-L-glycero-β-D-manno-heptose -> ADP-L-glycero-beta-D-manno-heptose biosynthesis; α-D-Kdo-(2→4)-α-D-Kdo-(2→6)-lipid A (E. coli) -> (Kdo)2-lipid A biosynthesis (E. coli)
Expected taxonomic range: Enterobacterales
References: PMID 9791168, 12045108, 17362200, 7517391, 15052329

Summary:
General Background

Bacterial lipopolysaccharides (LPS) typically consist of a hydrophobic domain inserted into the outer membrane known as lipid A (or endotoxin), a phosphorylated "core" oligosaccharide and a distal polysaccharide (or O antigen). The core oligosaccharides are conceptually divided into two regions: inner core and outer core. The inner core is highly conserved, comprises three deoxy-D-manno-octulosonic acid (KDO) and L-glycero-D-manno-heptose (Hep) and is often phosphorylated. The inner core oligosaccharide plays a critical role in essential barrier function of the outer membrane. The outer core comprises a tri-hexose backbone modified with varying side-branch substitutions of hexose and acetamidohexose residues. The outer core provides an attachment site for O-antigen. Strains of Escherichia coli K12 normally do not make O-antigen, unless a mutation in the O-antigen operon is corrected [PMID 7517391].

About This Pathway

The completed lipid A-KDO2 serves as the acceptor on which the core oligosaccharide chains are assembled by sequential glycosyl transfer from nucleotide sugar precursors. This process involves a co-ordinated complex of membrane-associated glycosyltransferases acting at the cytoplasmic face of the plasma membrane. Many of the enzymes are predicted to be peripheral proteins.

Escherichia coli mutants that lack the heptose region of the inner core display "deep rough" phenotypes and causes instability of the outer membrane. These mutants lose expression of pili and flagella and secrete hemolysin with reduced activity. Mutations that eliminate synthesis of the outer core result in enhanced susceptibility to some hydrophobic compouns due to an indirect effect on core phosphorylation.

This topic has been reviewed in [PMID 9791168, 12045108, 15052329, 17362200].

Reactions in order:
1. ADP-L-glycero-β-D-manno-heptose + α-D-Kdo-(2→4)-α-D-Kdo-(2→6)-lipid A (E. coli) => heptosyl-Kdo2-lipid A + ADP + H+ (EC 2.4.99.23; RXN0-5118)
   enzyme: ADP-heptose:Kdo2-lipid A heptosyltransferase [Escherichia coli], encoded by waaC (b3621); located in cytosol, inner membrane (sensu Gram-negative Bacteria)
2. ADP-L-glycero-β-D-manno-heptose + heptosyl-Kdo2-lipid A => (heptosyl)2-Kdo2-lipid A + ADP + H+ (EC 2.4.99.24; RXN0-5061)
   enzyme: ADP-heptose—LPS heptosyltransferase [Escherichia coli], encoded by waaF (b3620); located in cytosol
3. (heptosyl)2-Kdo2-lipid A + ATP => α-Hep-(1→3)-4-O-phospho-α-Hep-(1→5)-[α-Kdo-(2→4)]-α-Kdo-(2→6)-lipid A (E. coli) + ADP + H+ (EC 2.7.1.235; RXN-22461)
   enzyme: lipopolysaccharide core heptose (I) kinase, gene not recorded
4. ADP-L-glycero-β-D-manno-heptose + α-Hep-(1→3)-4-O-phospho-α-Hep-(1→5)-[α-Kdo-(2→4)]-α-Kdo-(2→6)-lipid A (E. coli) => (heptosyl)3-Kdo2-lipid A-phosphate (E. coli) + ADP + H+ (EC 2.4.99.25; RXN-22462)
   enzyme: lipopolysaccharide core heptosyltransferase, gene not recorded
5. UDP-α-D-glucose + (heptosyl)3-Kdo2-lipid A-phosphate (E. coli) => glucosyl-(heptosyl)3-Kdo2-lipid A-phosphate + UDP + H+ (EC 2.4.1.M73; RXN-22463)
   enzyme: lipopolysaccharide glucosyltransferase, gene not recorded
6. glucosyl-(heptosyl)3-Kdo2-lipid A-phosphate + ATP => H+ + glucosyl-(heptosyl)3-Kdo2-lipid A-bisphosphate + ADP (EC 2.7.1.-; RXN0-5123)
   enzyme: lipopolysaccharide core heptose (II) kinase [Escherichia coli], encoded by waaY (b3625); located in cytosol
7. UDP-α-D-galactose + glucosyl-(heptosyl)3-Kdo2-lipid A-bisphosphate => galactosyl-glucosyl-(heptosyl)3-Kdo2-lipid A-bisphosphate + UDP + H+ (EC 2.4.1.-; RXN0-5124)
   enzyme: lipopolysaccharide 1,6-galactosyltransferase [Escherichia coli], encoded by waaB (b3628); located in cytosol
8. UDP-α-D-glucose + galactosyl-glucosyl-(heptosyl)3-Kdo2-lipid A-bisphosphate => galactosyl-(glucosyl)2-(heptosyl)3-Kdo2-lipid A-bisphosphate + UDP + H+ (EC 2.4.1.73; RXN0-5125)
   enzyme: UDP-D-glucose:(glucosyl)LPS α-1,3-glucosyltransferase [Escherichia coli], encoded by waaO (b3627); cofactors: Mg2+; located in cytosol
9. UDP-α-D-glucose + galactosyl-(glucosyl)2-(heptosyl)3-Kdo2-lipid A-bisphosphate => galactosyl-(glucosyl)3-(heptosyl)3-Kdo2-lipid A-bisphosphate + UDP + H+ (EC 2.4.1.58; RXN0-5126)
   enzyme: lipopolysaccharide glucosyltransferase [Escherichia coli], encoded by waaJ (b3626); located in cytosol
10. ADP-L-glycero-β-D-manno-heptose + galactosyl-(glucosyl)3-(heptosyl)3-Kdo2-lipid A-bisphosphate => core oligosaccharide-lipid A (E. coli K-12 core type) (no GlcNAc) + ADP + H+ (EC 2.4.1.M47; RXN0-5127)
   no enzyme is linked to this step in the database

Genes (6): waaC, waaF, waaY, waaB, waaO, waaJ
